Apigenin
Oryctolagus cuniculus, Comparative Toxicogenomics Database, MeSH D047310

Apigenin results in decreased activity of protein:
- ACE (PMID 21782455)
- DHRS11 (PMID 30926317)
